Caption: Excessive level of ROS promotes cytochrome c release via two distinct mechanisms: (1) MPT-dependent pathways, where ROS oxidize thiol groups on the adenine nucleotide translocator (ANT), inducing MPT, matrix swelling, and OMM rupture; and (2) MPT-independent pathways, involving cardiolipin peroxidation—which destabilizes cytochrome c binding to IMM—and subsequent release through OMM channels (e.g., VDAC) or Bax/Bak oligomerization. Cytochrome c then enters the cytoplasm and activates the caspase cascade to trigger chondrocyte apoptosis
Paper: The impact of mitochondrial dysfunction on osteoarthritis cartilage: current insights and emerging mitochondria-targeted therapies. Siyuan Tan, et al. Bone Res. 2025;13(NA). PMC12399774, F2
Pathway figure: Impact of mitochondrial dysfunction on osteoarthritis cartilage: current insights and emerging mitochondria-targeted therapies
